MNXR124027: Selenatenate transport via ABC system (periplasm)

Reaction: H(+) [side 1] + selenate [side 1] + ADP [side 1] + phosphate [side 1] = selenate [side 2] + ATP [side 1] + H2O [side 1]
Mass and charge balanced. Transport between compartments.
Compounds:
- H(+) (MNXM1; mnx:PROTON), H, charge 1, SMILES [H+]
- selenate (MNXM2282; chebi:15075), O4Se, charge -2, SMILES O=[Se](=O)([O-])[O-]
- ADP (MNXM40333; chebi:456216), C10H12N5O10P2, charge -3, SMILES NC1=NC=NC2=C1N=CN2[C@@H]1O[C@H](COP(=O)([O-])OP(=O)([O-])[O-])[C@@H](O)[C@H]1O
- phosphate (MNXM9; chebi:43474), HO4P, charge -2, SMILES [H]OP(=O)([O-])[O-]
- ATP (MNXM3; chebi:30616), C10H12N5O13P3, charge -4, SMILES NC1=NC=NC2=C1N=CN2[C@@H]1O[C@H](COP(=O)([O-])OP(=O)([O-])OP(=O)([O-])[O-])[C@@H](O)[C@H]1O
- H2O (WATER; mnx:WATER), H2O, charge 0, SMILES [H]O[H]

The same reaction in each source database:
- BiGG SELabcpp (Selenatenate transport via ABC system (periplasm)): ADP C10H12N5O10P2 [cytosol] + H+ [cytosol] + Phosphate [cytosol] + Selenate [cytosol] = ATP C10H12N5O13P3 [cytosol] + H2O H2O [cytosol] + Selenate [periplasm]
- MetaCyc TRANS-RXN0-478: selenate [outside] + H2O [inside] + ATP [inside] => selenate [inside] + ADP [inside] + phosphate [inside] + H+ [inside]
- ModelSEED rxn29218 (TRANS-RXN0-478.cp): H2O [inside] + ATP [inside] + Selenate [outside] = ADP [inside] + Phosphate [inside] + H+ [inside] + Selenate [inside]
